Glutamyl-Q tRNA(Asp) synthetase (gluQ, b0144, UniProt P27305)

Organism: Escherichia coli K-12 MG1655
EC: 6.1.1.-
General function: tRNA wobble base modification
Specific function: Catalyzes the tRNA-independent activation of glutamate in presence of ATP and the subsequent transfer of glutamate onto tRNA(Asp). Glutamate is transferred on the 2-amino-5-(4,5-dihydroxy-2-cyclopenten-1-yl) moiety of the queuosine in position 34 of the tRNA(Asp), the wobble position of the QUC anticodon. Does not transfer glutamate to either tRNA(Glu) or tRNA(Gln). The incapacity of the glutamylated tRNA(Asp) to bind elongation factor Tu suggests that it is not involved in ribosomal protein biosynthesis.

Gene Ontology
Function: aminoacyl-tRNA ligase activity; ATP binding; cytoplasm; tRNA aminoacylation; tRNA wobble base modification; zinc ion binding